19-(4-hydroxyphenyl)nonadecanoyl-[(phenol)carboxyphthiodiolenone synthase] (cpd42662) in ModelSEED biochemistry

Formed in:
- ATP + 19-(4-hydroxyphenyl)nonadecanoate + holo-[(phenol)carboxyphthiodiolenone synthase] <=> PPi + AMP + 19-(4-hydroxyphenyl)nonadecanoyl-[(phenol)carboxyphthiodiolenone synthase] (rxn53955)
- 19-(4-hydroxyphenyl)nonadecanoyl adenylate + holo-[(phenol)carboxyphthiodiolenone synthase] <=> AMP + H+ + 19-(4-hydroxyphenyl)nonadecanoyl-[(phenol)carboxyphthiodiolenone synthase] (rxn53956)
Consumed in:
- 5 NADPH + 10 H+ + 3 Malonyl-CoA + 2 D-methylmalonyl-CoA + 19-(4-hydroxyphenyl)nonadecanoyl-[(phenol)carboxyphthiodiolenone synthase] <=> 2 H2O + 5 NADP + 5 CoA + 5 CO2 + C37-(phenol)carboxyphthiodiolenone-[(phenol)carboxyphthiodiolenone synthase] (rxn54352)